Pathway figure: MicroRNA 144 Impairs Insulin Signaling by Inhibiting the Expression of Insulin Receptor Substrate 1 in Type 2 Diabetes Mellitus
Paper: MicroRNA 144 Impairs Insulin Signaling by Inhibiting the Expression of Insulin Receptor Substrate 1 in Type 2 Diabetes Mellitus. Dwi Setyowati Karolina, et al. PLoS One. 2011;6(8):e22839. PMC3148231, F12
Automatic matches of the figure's words to Homo sapiens gene names (unchecked): CBL, IRS1, PTEN

Caption: Possible ways in which miRNA govern different stages of the insulin pathway in the pathogenesis of Type 2 Diabetes. miRNAs that have been reported in previous studies are indicated in brackets while those underlined are predicted by the five best target prediction databases namely RegRNA, MirBase, TargetScan, Mirgen and microRNA.org.
